Binding of inhibitor, NADH-ubiquinone oxidoreductase (complex I) leads to Inhibition, NADH-ubiquinone oxidoreductase  (complex I)
Key event relationship 933, AOP-Wiki
Upstream event: Binding of inhibitor, NADH-ubiquinone oxidoreductase (complex I)
Downstream event: Inhibition, NADH-ubiquinone oxidoreductase  (complex I)

Part of:
- Inhibition of the mitochondrial complex I of nigro-striatal neurons leads to parkinsonian motor deficits (AOP 3)
- Mitochondrial complex inhibition leading to liver injury (AOP 273)
- Inhibition of complex I of the electron transport chain leading to chemical induced Fanconi syndrome (AOP 276)

Description:
It is well documented that binding of an inhibitor to CI inhibits its activity (see MIE). Naturally occurring and synthetic CI inhibitors have been shown to inhibit the catalytic activity of CI, leading to partial or total inhibition of its activity in a dose response manner (Degli Esposti and Ghelli, 1994; Ichimaru et al. 2008; Barrientos and Moraes, 1999; Betarbet et al., 2000). Indeed, binding of inhibitors stops the electron flow from CI to ubiquinone. Therefore, the Fe-S clusters of CI become highly reduced and no further electrons can be transferred from NADH to CI. This leads to the inhibition of the NADH oxido-reductase function, i.e. CI inhibition.

Biological plausibility:
The weight of evidence supporting the relationship between binding of an inhibitor to NADH-ubiquinone oxidoreducatse and its inhibition is strong.
Biological Plausibility
There is an extensive understanding of the functional relationship between binding of an inhibitor to NADH-ubiquinone oxidoreductase (CI) and its inhibition. As the first entry complex of mitochondrial respiratory chain, CI oxidizes NADH and transfers electrons via a flavin mononucleotide cofactor and several Fe-S complexes to ubiquinone. The electron flow is coupled to the translocation of protons from the matrix to the intermembrane space. This helps to establish the electrochemical gradient that is used to fuel ATP synthesis (Greenamyre et al., 2001). If an inhibitor binds to CI, the electron transfer is blocked. This compromises ATP synthesis and maintenance of Δψm, leading to mitochondrial dysfunction. As CI exerts a higher control over oxidative phosphorylation in synaptic mitochondria than in non-synaptic mitochondria in the brain (Davey and Clark, 1996), specific functional defects observed in PD may be explained. It is well documented that CI inhibition is one of the main sites at which electron leakage to oxygen occurs. This results in a production of ROS, such as superoxide (Efremov and Sazanow, 2011) and hydrogen peroxide, which are main contributors to oxidative stress (Greenamyre et al., 2001).

Empirical evidence:
A variety of studies show a significant correlation between binding of an inhibitor to CI and its inhibition, usually measured by the decreased mitochondrial respiration. Different classes of CI inhibitors, such as rotenone, MPP+, piericidin A, acetogenins, pyridaben, and various piperazin derivatives (Ichimaru et al. 2008) have been shown to bind to the ubiquitin site of CI, leading to a partial or total inhibition of oxidoreductase activity in a dose response manner (Grivennikova et al., 1997; Barrientos and Moraes, 1999; Betarbet et al., 2000). The reduction of CI activity is well documented in a variety of studies using isolated mitochondria or cells, as well as in in vivo experiments and in human post mortem PD brains. Usually it is measured by assays described in 2nd Key Event Relationship (KER): Inhibition of complex I leads to mitochondrial dysfunction. It has been shown that binding of rotenone to CI (e.g. Betarbet et al., 2000, Greenamyre et al., 2001) or MPP+ (e.g. Krug et al., 2014; Langston, 1996) can reproduce the anatomical, neurochemical, behavioural and neuropathological features of PD. Therefore, the empirical support for this KER will be mainly based on the experiments performed after exposure to rotenone or MPP+.
- The binding of rotenone to CI resulted in time- and dose-dependent inhibition of CI activity measured in sub-mitochondrial particles. The kinetics of the active CI inhibition was determined after exposure to rotenone at 20, 30 and 40 nM at different times of exposure (30 sec, 1 min or 2 min) (Grivennikova et al., 1997). This study suggests that two rotenone binding sites exist in CI: one affecting NADH oxidation by ubiquinone and the other one operating in ubiquinol-NAD+ reductase action.
- Partial inhibition of CI produces a mild, late-onset mitochondrial damage. The threshold effect seen in brain mitochondria (25–50% decrease in activity) may not directly impact ATP levels or Δψm but could have long-term deleterious effects triggered by oxidative stress, as it has been shown that an electron leak upstream of the rotenone binding site in CI leads to ROS production (Greenamyre et al., 2001).
- Exposure of rats to rotenone (2 days, 2 mg/kg) produced free brain rotenone concentration of 20–30 nM and resulted in 73% inhibition of specific binding to CI of [3H] dihydrorotenone (Betarbet et al., 2000). However, oximetry analysis indicated that in brain mitochondria (but not liver mitochondria) this rotenone concentration (30 nM maximum) was insufficient to inhibit glutamate (CI substrate)-supported respiration (Betarbet et al., 2000) suggesting that this rotenone concentration did not alter mitochondrial oxygen consumption in isolated brain mitochondria.
- Rotenone has been reported to be a specific and potent mitochondrial CI inhibitor with IC50 values from 0.1 nM to 100 nM depending on the system and methods used (Lambert and Brand, 2004; Ichimaru et al., 2008; Chinopoulos and Vizi, 2001; Beretta et al., 2006).
- Mesencephalic cultures prepared from C57/BL6 mice and treated with 5, or 10 nM rotenone for 24 h inhibited CI activity by 11% or 33%, respectively (Choi et al., 2008).
- The inhibition of CI was studied in the human osteosarcoma-derived cell line (143B) after the exposure to rotenone or using a genetic model (40% loss of CI activity in human xenomitochondrial cybrids (HXC) lines). Different degrees of CI inhibition were quantitatively correlated with levels of decreased cellular respiration (Barrientos and Moraes, 1999). Only when CI was inhibited by 35-40% (< 5 nM rotenone), cell respiration decreased linearly until 30% of the normal rate. Increasing concentrations of rotenone produced further but slower decrease in CI activity and cell respiration (Fig. 1). Cells with the complete rotenone-induced CI inhibition still maintain a cell respiration rate of approximately 20% because of an electron flow through complex II. At high concentrations (5–6-fold higher than the concentration necessary for 100% CI inhibition), rotenone showed a secondary, toxic effect at the level of microtubule assembly (Barrientos and Moraes 1999).
- Bovine sub-mitochondrial particles were used to test rotenone affinity binding at 20 nM. This concentration of rotenone reduced the NADH oxidation rate by approximately 50% (Okun et al., 1999.
- MPP+ (an active metabolite of MPTP) is an inhibitor of CI (Nicklas et al., 1987; Mizuno et al, 1989; Sayre et al., 1986). Inhibition of the mitochondrial CI by MPP+ supresses aerobic glycolysis and ATP production (Book chapter in Cheville 1994).
- MPP+ binds loosely to CI and causes reversible inhibition of its activity: approximately 40% inhibition was observed at 10 mM concentration within 15 min of incubation. However, prolonged incubation (> 15min) produces up to 78% of irreversible inhibition of CI (Cleeter et al., 1992).
-
MPP+, interrupts mitochondrial electron transfer at the NADH dehydrogenase-ubiquinone junction, as do the respiratory chain inhibitors rotenone, piericidin A and barbiturates. The 4'-alkyl derivatives of MPP+ inhibit NADH oxidation in submitochondrial particles at much lower concentrations than does MPP+ itself. The MPP+ analogues with short alkyl chains prevent the binding of 14C-labelled piericidin A to the membrane and thus must act at the same site, but analogues with alkyl chains longer than heptyl do not prevent binding of [14C]piericidin (Ramsay et al., 1991).
-
13 complex I inhibitors were found to decrease labelling at the PSST site without effect on ND1 labelling. The results suggest that the common action of MPP(+) and stigmatellin on the functional coupling of the PSST and ND1 subunits is initiated by binding at a semiquinone binding site in complex I (Schuler and Casida, 1991).
Human studies
- There are many studies that show impaired catalytic activity of CI in multiple PD post-mortem brain tissues. For example (Parker and Swerdlow, 1998), five PD brains were used to measure activities of complexes I, III, IV, and of complexes I/III together (NADH: cytochrome c reductase). These measurements were performed in purified frontal cortex mitochondria and revealed a significant loss of CI activity in these PD samples as compared to controls.
- Human data indicate that impairment of CI activity may contribute to the pathogenic processes of PD (for example, Greenamyre et al., 2001; Schapira et al., 1989; Shults, 2004).

Uncertainties and inconsistencies:
It is not clear the number of subunits constituting CI in mammals, as according to the existing literature different numbers are cited (between 41-46) (Vogel et al., 2007a; Hassinen, 2007). The majority of data claims that mammalian CI is composed of 46 (Greenamyre et al., 2001; Hassinen, 2007) or 45 subunits (Vogel et al., 2007a). It is not sure whether there may exist tissue-specific subunits of CI isoforms (Fearnley et al., 2001). It is unclear, which subunit(s) bind rotenone or other inhibitors of CI. Additionally, it is not clear whether CI has other uncharacterized functions, taking into consideration its size and complexity (43-46 subunits vs. 11 subunits of complex III or 13 subunits of complex IV) (Greenamyre et al., 2001). There is no strict linear relationship between inhibitor binding and reduced mitochondrial function. Low doses of rotenone that inhibit CI activity partially do not alter mitochondrial oxygen consumption. Therefore, bioenergetic defects can not account alone for rotenone-induced neurodegeneration. Instead, under such conditions, rotenone neurotoxicity may result from oxidative stress (Betarbet et al., 2000). Few studies used human brain cells/human brain mitochondria. Therefore, full quantitative data for humans are not available.

Quantitative understanding:
The kinetics of binding and CI inhibition by rotenone has been quantitatively evaluated in a dose-dependent manner using the sub-mitochondrial particles (Grivennikova et al., 1997). The consequences of CI inhibition were quantitatively measured by a variety of assays that are used to study mitochondrial dysfunction (see Key Event Relationship (KER): Inhibition of Complex I leads to mitochondrial dysfunction). There are also many in vitro and in vivo studies combining the quantification of CI inhibition and DA cell death (e.g. Choi et al., 2008, Betarbet et al., 2000, see KER Mitochondrial dysfunction induces degeneration of nigrostriatal pathway).
The binding of different classes of inhibitors (e.g., pesticides, drugs and other toxins) to CI has been determined quantitatively and I50, and KI values are available. Potency relative to that of rotenone has been determined under the same conditions in beef mitochondria or submitochondrial particles using the ratio of the KI values, when they were available (Degli Esposti, 1998; Okun et al., 1999). Rotenone I50 value is defined as 20 nM (Okun et al., 1999).
Example of a quantitative evaluation of concentration-dependent CI inhibition by rotenone (Fig. 1 from Barrientos and Moraes, 1999).
Fig. 1. Fig.1. Effect of CI (NADH decylubiquinone reductase) inhibition on endogenous cell respiration. Cells were treated with different concentrations of rotenone for 4 h before measuring cell respiration in whole cells and CI activity in isolated mitochondria. Complete CI inhibition was achieved with 100 nM rotenone. The cell respiration was inhibited also in a dose-dependent manner but showed different inhibition kinetics and a saturation threshold. For comparison, the genetically-altered cell line HXC had an approximately 40% CI reduced activity and an approximately 80% residual cell respiration. HXC, human xenomitochondrial cybrids.
Time- and concentration-relationship of NADH oxidase inhibition by rotenone (Fig. 2. from Grivennikova et al., 1997).
Fig. 2. Panel A and B: Time- and concentration-relationship of NADH oxidase inhibition by rotenone. The numbers on the curves indicate the final concentrations of rotenone (0, 20, 30, 40, 1000 nM). In Panel B: vo, zero-order rate of NADH oxidation in the absence of rotenone; vt, the `instant' values of the rates approximated within 10 s time intervals. Panel C: The dependence of first-order inhibition rate constant on the concentration of rotenone (for further description see Fig. 1 in Grivennikova et al., 1997).
Quantitative evaluation of the 1st KER: Binding of inhibitor to NADH-ubiquinone oxidoreductase (MIE; KE upstream) leads to its inhibition (KE downstream).
MIE (KE upstream) Binding of inhibitor to NADH-ubiquinone oxidoreductase (nM) | KE (downstream) Inhibition of CI (%, approximately) | Comments (in vivo, in vitro or human studies) | References
Administration of rotenone at 2 mg/kg per day for 2 days resulted in free rotenone concentration of 20–30 nM in the brain. | 75% | DA neuronal cell death determined after rotenone administration at 1 to 12 mg/kg per day, Sprague Dawley and Lewis rats infused continuously by jugular vein, 7days up to 5 weeks | Betarbet et al., 2000
20 nM rotenone Direct binding studies using bovine and Musca domestica sub-mitochondrial particles | 50% | Binding studies that defined the I50 and Kd values for three classes of CI inhibitors (12 chemicals) including rotenone. | Okun et al., 1999
Human skin fibroblasts exposed to 100 nM Rotenone for 72 hr | 20% | In the same experiment mitochondria morphology, motility was also evaluated. | Koopman et al., 2007
0-2.5 nM Rotenone 5/10 nM Rotenone Mesencephalic neurons were cultured from E14 C57/BL6 mouse embryos for 6 days and then treated with rotenone for 24 hr | No effect 11% and33%, respectively | Treatments with 5 or 10 nM rotenone killed 50% or 75% DA neurons respectively. | Choi et al., 2008
1-2.5-5-7.5-10-20 nM 1-10-20-80 nM | 10-20-35-50- 65-80 % 5- 75 % | In this study time course of the active and deactivated enzymes inhibition by rotenone and Piericidin A is study in a dose-dependent manner. Binding studies in sub-mitochondrial particles prepared from bovine heart after 20 min of exposure to rotenone. | Grivennikova et al., 1997
5-10 nM 20 nM 40 nM 100 nM 143B Cells (human osteo-sarcoma), exposed for 4 hrs to rotenone | 55-78 % 80% 87% 100% | In the same study similar experiments were performed using HXC cell line (see Fig. 1 above). | Barrientos and Moraes 1999

Taxonomic applicability:
The CI is well-conserved across species from lower organism to mammals. The central subunits of CI harboring the bioenergetic core functions are conserved from bacteria to humans. CI from bacteria and from mitochondria of Yarrowia lipolytica, a yeast genetic model for the study of eukaryotic CI (Kerscher et al., 2002) was analyzed by x-ray crystallography (Zickermann et al., 2015). However, the affinity of various chemicals to cause partial or total inhibition of CI activity across species is not well studied (except rotenone).

References:
Barrientos A, and Moraes CT. 1999. Titrating the Effects of Mitochondrial Complex I Impairment in the Cell Physiology. 274(23)16188–16197.
Beretta S, et al. 2006. Partial mitochondrial complex I inhibition induces oxidative damage and perturbs glutamate transport in primary retinal cultures. Relevance to Leber Hereditary Optic Neuropathy (LHON). Neurobiol Dis. 24:308–317.
Betarbet R, Sherer TB, MacKenzie G, Garcia-Osuna M, Panov AV, Greenamyre JT. 2000. Chronic systemic pesticide exposure reproduces features of Parkinson's disease. Nat Neurosci 3:1301-1306.
Cheville NF. 1994. Ultrastructural Pathology: The Comparative Cellular Basis of Disease Wiley John Wiley & Sons, 09 dic 2009 - 1000 pagine Chinopoulos C, Adam-Vizi V. 2001. Mitochondria deficient in complex I activity are depolarized by hydrogen peroxide in nerve terminals: Relevance to Parkinson’s disease. J Neurochem. 76:302–306.
Choi WS, Kruse SE, Palmiter R, Xia Z. 2008. Mitochondrial complex I inhibition is not required for dopaminergic neuron death induced by rotenone, MPP, or paraquat. PNAS. 105(39):15136-15141.
Cleeter MW, Cooper JM, Schapira AH. 1992. Irreversible inhibition of mitochondrial complex I by 1-methyl-4-phenylpyridinium: evidence for free radical involvement. J Neurochem. 58(2):786-9.
Davey GP, Clark JB. 1996. Threshold effects and control of oxidative phosphorylation in nonsynaptic rat brain mitochondria, J. Neurochem. 66:1617 24.
Degli Esposti M, Ghelli A. 1994. The mechanism of proton and electron transport in mitochondrial complex I. Biochim Biophys Acta.1187(2):116–120.
Degli Esposti (1998) Inhibitors of NADH-ubiquinone reductase: an overview Biochimica et Biophysica Acta 1364-222-235. Efremov RG, Sazanov LA. Structure of the membrane domain of respiratory complex I. Nature. 2011 Aug 7;476(7361):414-20.
Fearnley IM, Carroll J, Shannon RJ, Runswick MJ, Walker JE, and Hirst J. 2001. GRIM-19, a cell death regulatory gene product, is a subunit of bovine mitochondrial NADH:ubiquinone oxidoreductas (complex I). J. Biol. Chem. 276(42):38345-8.
Greenamyre TJ, Sherer TB, Betarbet R, and Panov AV. 2001. Complex I and Parkinson’s Disease. Critical Review.IUBMB Life, 52: 135–141.
Grivennikova VG, Maklashina EO, Gavrikova EV, Vinogradov AD. 1997. Interaction of the mitochondrial NADH-ubiquinone reductase with rotenone as related to the enzyme active/inactive transition. Biochim et Biophys. Acta. 1319:223–232.
Hassinen I. 2007. Regulation of Mitochondrial Respiration in Heart Muscle. In Mitochondria – The Dynamic Organelle Edited by Schaffer & Suleiman. Springer ISBN-13: 978-0-387-69944-8.
Ichimaru N, Murai M, Kakutani N, Kako J, Ishihara A, Nakagawa Y, Miyoshi H. 2008.. Synthesis and Characterization of New Piperazine-Type Inhibitors for Mitochondrial NADH-Ubiquinone Oxidoreductase (Complex I). Biochemistry. 47(40)10816–10826.
Koopman W, Hink M, Verkaart S, Visch H, Smeitink J, Willems P. 2007. Partial complex I inhibition decreases mitochondrial motility and increases matrix protein diffusion as revealed by fluorescence correlation spectroscopy. Biochimica et Biophysica Acta 1767:940-947. Krug AK, Gutbier S, Zhao L, Pöltl D, Kullmann C, Ivanova V, Förster S, Jagtap S, Meiser J, Leparc G, Schildknecht S, Adam M, Hiller K, Farhan H, Brunner T, Hartung T, Sachinidis A, Leist M (2014) Transcriptional and metabolic adaptation of human neurons to the mitochondrial toxicant MPP(+). Cell Death Dis. 8(5):e1222. doi: 10.1038/cddis.2014.166. Lambert AJ, Brand MD. Inhibitors of the quinone-binding site allow rapid superoxide production from mitochondrial NADH:ubiquinone oxidoreductase (complex I). J Biol Chem. 2004 Sep 17;279(38):39414-20.
Langston JW. 1996. The etiology of Parkinson’s disease with emphasis on the MPTP story. Neurology. 47, S153–160.
Mizuno Y, Ohta S, Tanaka M, Takamiya S, Suzuki K, Sato T, Oya H, Ozawa T, Kagawa Y. 1989. Deficiencies in complex I subunits of the respiratory chain in Parkinson's disease. Biochem Biophys Res Commun. 29;163(3):1450-5.
Nicklas WJ, Yougster SK, Kindt MV, Heikkila RE. 1987. MPTP, MPP+ and mitochondrial function. Life Sci. 40:721-729.
Okun JG, Lummen PL, Brandt U. 1999. Three Classes of Inhibitors Share a Common Binding Domain in Mitochondrial Complex I (NADH:Ubiquinone Oxidoreductase) 274(5)2625–2630.
Parker Jr WD, Swerdlow RH. 1998. Mitochondrial dysfunction in idiopathic Parkinson disease. Am J Hum Genet 62:758 –762.
Ramsay RR, Krueger MJ, Youngster SK, Singer TP. Evidence that the inhibition sites of the neurotoxic amine 1-methyl-4-phenylpyridinium (MPP+) and of the respiratory chain inhibitor piericidin A are the same. Biochem J. 1991 Jan 15;273(Pt 2):481-4.
Sayre LM, Arora PK, Feke SC, Urbach FL. 1986. Mechanism of induction of Parkinson’s disease by I-methyl-4-phenyl- 1,2,3,6-tetrahydropyridine (MPTP). Chemical and electrochemical characterization of a geminal-dimethyl-blocked analogue of a postulated toxic metabolite. J Am Chem Sot. 108:2464-2466.
Schapira AH, Cooper JM, Dexter D, Jenner P, Clark JB, and Marsden CD. 1989. Mitochondrial complex I deficiency in Parkinson’s disease. Lancet. 1,1269.
Schuler F, Casida JE.The insecticide target in the PSST subunit of complex I. Pest Manag Sci. 2001 Oct;57(10):932-40.
Shults CW. 2004. Mitochondrial dysfunction and possible treatments in Parkinson’s disease–a review. Mitochondrion 4:641– 648.
Vogel RO, van den Brand MA, Rodenburg RJ, van den Heuvel LP, Tsuneoka M, Smeitink JA, Nijtmans LG. (2007a). Investigation of the complex I assembly chaperones B17.2L and NDUFAF1 in a cohort of CI deficient patients. Mol. Genet. Metab. 91:176–182.